Organism: Prochlorococcus marinus (strain SARG / CCMP1375 / SS120)

Member: tRNA (guanine-N(7)-)-methyltransferase, gene trmB (Pro_0270), UniProt Q7VDU8, EC 2.1.1.33
  guanosine(46) in tRNA + S-adenosyl-L-methionine = N(7)-methylguanosine(46) in tRNA + S-adenosyl-L-homocysteine [RHEA:42708]
  Function: Catalyzes the formation of N(7)-methylguanine at position 46 (m7G46) in tRNA.
  Evidence for the pathway: by sequence model

Pathway: N(7)-methylguanine-tRNA biosynthesis (trna modification) in Prochlorococcus marinus (strain SARG / CCMP1375 / SS120).
